Norcodeine
KEGG compound C16576
Also called: N-Desmethylcodeine

Properties:
* Formula: C17H19NO3
* Exact mass: 285.1365
* Mol weight: 285.34

Reactions:
* Codeine + [Reduced NADPH---hemoprotein reductase] + Oxygen <=> Norcodeine + Formaldehyde + [Oxidized NADPH---hemoprotein reductase] + H2O (R08264, EC 1.14.14.-)

Pathways:
* Drug metabolism - cytochrome P450 (map00982)

Classification:
* Narcotics and psychotropics in Japan [br08308.html] > Narcotics by Control Act Article 2 Table 1 (76 substances)

Cross-references:
* CAS: 467-15-2
* PubChem: 51090905
* ChEBI: 80579
* NIKKAJI: J5.907B
